dme-miR-308-3p
Drosophila melanogaster, miRTarBase

Content: experimentally tested microRNA to target interactions; genes are those of the organism named

Repressed targets with strong evidence (2):
- grim (grim): GFP reporter assay, In situ hybridization, Luciferase reporter assay, Northern blot (site UCUGGGAAAGGCAGGCUCAAUCAAAGCGCAUUGUGAUUUCUUUUUUGGGUAU); PMID 15989958
- skl (sickle): GFP reporter assay, In situ hybridization, Luciferase reporter assay, Northern blot (site AACUUAAGCACCAACUAAGGCUCCUAAAAGCGCAACUUGUGAUUACUUUACGUUGG, AAAACUUUGGAUAAGCGCAAAUGUGAUAAAUAAUUUUGCUAAAAAAA); PMID 15989958

Tested and not found to be a functional target (2):
- hid (head involution defective): GFP reporter assay, Luciferase reporter assay; PMID 15989958
- rpr (reaper): Luciferase reporter assay; PMID 15989958
